Important interacting proteins

Organism: Plasmodium falciparum 3D7
Source: Malaria Parasite Metabolic Pathways (MPMP)

Category: Biochemistry > Post-translational - Other protein modifications

Proteins in the map:
- PF3D7_0102500: erythrocyte binding antigen-181
- PF3D7_0108700: secreted ookinete protein, putative
- PF3D7_0110900: adenylate kinase-like protein 1
- PF3D7_0202200: EMP1-trafficking protein
- PF3D7_0206800: merozoite surface protein 2
- PF3D7_0207600: serine repeat antigen 5
- PF3D7_0215700: DNA-directed RNA polymerase II subunit RPB2
- PF3D7_0217100: ATP synthase subunit alpha, mitochondrial
- PF3D7_0220000: liver stage antigen 3
- PF3D7_0303300: DNA-directed RNA polymerases I, II, and III subunit RPABC2, putative
- PF3D7_0308700: conserved Plasmodium protein, unknown function
- PF3D7_0316500: kinetochore protein NUF2, putative
- PF3D7_0401800: Plasmodium exported protein (PHISTb), unknown function
- PF3D7_0404700: dipeptidyl aminopeptidase 3
- PF3D7_0405400: pre-mRNA-processing-splicing factor 8, putative
- PF3D7_0405900: apical sushi protein
- PF3D7_0410800: conserved Plasmodium protein, unknown function
- PF3D7_0412100: ribosomal protein s12, mitochondrial, mtrps12
- PF3D7_0413600: 26S protease regulatory subunit 6B, putative; 26S proteasome AAA-ATPase subunit RPT3
- PF3D7_0420300: AP2 domain transcription factor
- PF3D7_0508900: protein aap6
- PF3D7_0510100: kh domain-containing protein, putative
- PF3D7_0511000: translationally-controlled tumor protein homolog
- PF3D7_0511500: RNA pseudouridylate synthase, putative
- PF3D7_0518300: proteasome subunit beta type-1, putative
- PF3D7_0519700: FOP domain-containing protein, putative
- PF3D7_0532400: lysine-rich membrane-associated PHISTb protein
- PF3D7_0703200: conserved Plasmodium protein, unknown function
- PF3D7_0703600: conserved Plasmodium protein, unknown function
- PF3D7_0708100: DNA-directed RNA polymerases I, II, and III subunit RPABC5, putative
- PF3D7_0713900: conserved Plasmodium protein, unknown function
- PF3D7_0715600: GTP-binding translation elongation factor tu family protein, putative
- PF3D7_0716100: protein SDA1, putative
- PF3D7_0718400: ribosomal protein S8, mitochondrial, putative
- PF3D7_0721600: 40S ribosomal protein S5, putative
- PF3D7_0724100: conserved Plasmodium protein, unknown function
- PF3D7_0801000: Plasmodium exported protein PHISTc
- PF3D7_0802000: glutamate dehydrogenase, putative
- PF3D7_0813900: 40S ribosomal protein S16, putative
- PF3D7_0815800: vacuolar protein sorting-associated protein 9, putative
- PF3D7_0826100: HECT-like E3 ubiquitin ligase, putative
- PF3D7_0828800: GPI-anchored micronemal antigen
- PF3D7_0830500: tryptophan/threonine-rich antigen sporozoite and liver stage tryptophan-rich protein, putative
- PF3D7_0903600: conserved Plasmodium protein, unknown function
- PF3D7_0905900: coatomer subunit beta, putative
- PF3D7_0907200: GTPase-activating protein, putative
- PF3D7_0918900: gamma-glutamylcysteine synthetase
- PF3D7_0919000: nucleosome assembly protein
- PF3D7_0919700: pyridoxal 5'-phosphate dependent enzyme class III, putative
- PF3D7_0919900: regulator of chromosome condensation, putative
- PF3D7_0923000: DNA-directed RNA polymerase II subunit RPB3
- PF3D7_0930300: merozoite surface protein 1
- PF3D7_0936800: Plasmodium exported protein (PHISTc), unknown function
- PF3D7_1003600: inner membrane complex protein 1c, putative
- PF3D7_1011400: proteasome subunit beta type-5
- PF3D7_1019000: eukaryotic translation initiation factor subunit eIF2A, putative
- PF3D7_1019600: conserved Plasmodium protein, unknown function
- PF3D7_1021800: schizont egress antigen-1
- PF3D7_1022000: RNA-binding protein uis12, putative
- PF3D7_1022800: 4-hydroxy-3-methylbut-2-en-1-yl diphosphate synthase (ferredoxin), putative
- PF3D7_1026800: 40S ribosomal protein S2
- PF3D7_1030100: pre-mRNA-splicing factor ATP-dependent RNA helicase PRP22, putative
- PF3D7_1033300: conserved Plasmodium protein, unknown function
- PF3D7_1034200: ribosomal protein l27, putative
- PF3D7_1035300: glutamate-rich protein GLURP
- PF3D7_1035400: merozoite surface protein 3
- PF3D7_1035700: duffy binding-like merozoite surface protein
- PF3D7_1036600: conserved Plasmodium protein, unknown function
- PF3D7_1102300: Plasmodium exported protein, unknown function
- PF3D7_1105400: 40S ribosomal protein S4, putative
- PF3D7_1107300: polyadenylate-binding protein-interacting protein 1, putative
- PF3D7_1110600: ribosomal protein L11, mitochondrial, putative
- PF3D7_1112100: conserved Plasmodium protein, unknown function
- PF3D7_1124900: 60S ribosomal protein L35, putative
- PF3D7_1125500: small nuclear ribonucleoprotein Sm D1, putative
- PF3D7_1126700: conserved plasmodium protein, unknown function
- PF3D7_1131200: conserved Plasmodium protein, unknown function
- PF3D7_1132700: 50s ribosomal protein l2, putative
- PF3D7_1133200: conserved Plasmodium protein, unknown function
- PF3D7_1138500: protein phosphatase 2C protein phosphatase PPM2
- PF3D7_1138700: kelch13 interaction candidate kic5
- PF3D7_1210000: 50S ribosomal protein L1, apicoplast, putative
- PF3D7_1211800: polyubiquitin
- PF3D7_1213700: DNA-directed RNA polymerases I, II, and III subunit RPABC3, putative
- PF3D7_1223900: 50S ribosomal protein L24, putative
- PF3D7_1228600: merozoite surface protein 9
- PF3D7_1233000: elongation factor G
- PF3D7_1236100: clustered-asparagine-rich protein
- PF3D7_1307200: DnaJ protein, putative
- PF3D7_1313500: conserved Plasmodium membrane protein, unknown function
- PF3D7_1317800: 40S ribosomal protein S19
- PF3D7_1325000: U6 snRNA-associated Sm-like protein LSm6, putative
- PF3D7_1325400: crwn-like protein, putative
- PF3D7_1327800: ribose-phosphate pyrophosphokinase, putative
- PF3D7_1329000: DNA-directed RNA polymerase III subunit RPC1, putative
- PF3D7_1333600: U3 small nucleolar RNA-associated protein 4, putative
- PF3D7_1335100: merozoite surface protein 7
- PF3D7_1335400: reticulocyte binding protein 2 homologue a
- PF3D7_1339700: conserved Plasmodium protein, unknown function
- PF3D7_1340900: sodium-dependent phosphate transporter, PiT
- PF3D7_1354300: large subunit rRNA methyltransferase, putative
- PF3D7_1364800: DNA-directed RNA polymerases I, II, and III subunit RPABC1, putative
- PF3D7_1366900: conserved Plasmodium protein, unknown function
- PF3D7_1368200: ABC transporter E family member 1, putative
- PF3D7_1410200: CTP synthase
- PF3D7_1415200: DNA-directed RNA polymerases I and III subunit RPAC2, putative
- PF3D7_1415400: btz domain-containing protein, putative
- PF3D7_1419000: conserved Plasmodium protein, unknown function
- PF3D7_1420700: surface protein P113
- PF3D7_1437900: HSP40, subfamily A
- PF3D7_1439500: oocyst rupture protein 2, putative
- PF3D7_1440100: cohesin complex subunit, putative
- PF3D7_1441400: FACT complex subunit SSRP1, putative
- PF3D7_1448500: conserved Plasmodium protein, unknown function
- PF3D7_1451700: calcineurin subunit B
- PF3D7_1452400
- PF3D7_1452500: syntaxin-6, putative
- PF3D7_1462800: glyceraldehyde-3-phosphate dehydrogenase
- PF3D7_1463900: rhoptry neck protein 11, putative
- PF3D7_1464000: YL1 nuclear protein, putative
- PF3D7_1468900: zinc finger protein, putative
- PF3D7_1471100: exported protein 2
- PF3D7_1473200: DnaJ protein, putative
- PF3D7_1474100: ribosomal protein L20, mitochondrial, putative
- PF3D7_1475000: mediator of RNA polymerase ii transcription subunit 31, putative
- PF3D7_1475600: bromodomain protein 4, putative, bdp4
- PF3D7_1478600: EMP1-trafficking protein
